6-isopropoxy-9-oxoxanthene-2-carboxylic acid
organism not stated, Comparative Toxicogenomics Database, MeSH C053876

6-isopropoxy-9-oxoxanthene-2-carboxylic acid results in decreased activity of protein:
- PTGER2 (PMID 20678559)

Interactions in context:
- 6-isopropoxy-9-oxoxanthene-2-carboxylic acid binds to and results in decreased activity of PTGER1 protein (PMID 11882577, 16396944)
- 6-isopropoxy-9-oxoxanthene-2-carboxylic acid binds to and results in decreased activity of PTGER2 protein (PMID 11882577, 16360148, 16396944)

Effects on cell and tissue processes:
- 6-isopropoxy-9-oxoxanthene-2-carboxylic acid inhibits the reaction [butaprost results in decreased cell population proliferation], in T-Lymphocytes, Regulatory (PMID 19539567)
- 6-isopropoxy-9-oxoxanthene-2-carboxylic acid inhibits the reaction [Dinoprostone results in decreased cell population proliferation], in T-Lymphocytes, Regulatory (PMID 19539567)
